phospholipid transfer protein
KEGG ortholog K08761
Symbol: PLTP

## Pathways
- PPAR signaling pathway (map03320)
- Cholesterol metabolism (map04979)

## Functional classification
- KEGG Orthology (KO) > Brite Hierarchies > Protein families: signaling and cellular processes > Transporters
- Transporters > Other transporters > Pores ion channels

## Genes in model organisms
- Homo sapiens (human): PLTP
- Mus musculus (house mouse): Pltp
- Rattus norvegicus (rat): Pltp
- Danio rerio (zebrafish): pltp

## Cross-references
- GO: 0008525 0035620 1904121 1990050
- TC: 1.C.40.1.4

## References
- Day JR et al. Complete cDNA encoding human phospholipid transfer protein from human endothelial cells. J Biol Chem 269:9388-91 (1994) PMID:8132678
